A KEGG ortholog group

Pathways
* Cytokine-cytokine receptor interaction (map04060)

Diseases
* Muscle hypertrophy (H02452)

Functional classification
* KEGG Orthology (KO) > Brite Hierarchies > Protein families: signaling and cellular processes > Cytokines and neuropeptides
* Cytokines and neuropeptides > Cytokines > Transforming growth factors (RSTK binding)

This ortholog is growth differentiation factor 8.
KEGG ortholog K05497
Symbol: MSTN, GDF8

Genes in model organisms
* Homo sapiens (human): MSTN
* Mus musculus (house mouse): Mstn
* Caenorhabditis elegans (nematode): daf-7
* Rattus norvegicus (rat): Mstn
* Danio rerio (zebrafish): mstna, mstnb

References
* McPherron AC and Lee SJ. Double muscling in cattle due to mutations in the myostatin gene. Proc Natl Acad Sci U S A 94:12457-61 (1997) PMID:9356471
